Evaluation of selected IL6/STAT3 pathway molecules and miRNA expression in chronic obstructive pulmonary disease
Evaluation of selected IL6/STAT3 pathway molecules and miRNA expression in chronic obstructive pulmonary disease. J. M. Kiszałkiewicz, et al. Sci Rep. 2021;11:22756. PMC8610981, F1

The IL-6/JAK/STAT3 signaling pathway. IL-6—interleukin 6. JAK—Janus kinase, IL6ST, gp130 (glycoprotein 130)—receptor for interleukin6, STAT3—signal transducer and activator of transcription 3, P—phosphorylation.

Possible Homo sapiens genes, matched automatically to the figure's text: STAT3, IL6ST, PIAS3
Possible Mus musculus genes, matched automatically to the figure's text: Stat3, Il6st, Pias3
